asiaticoside
Rattus norvegicus, Comparative Toxicogenomics Database, MeSH C004446

Asiaticoside results in increased expression of mRNA:
- Bdnf (PMID 28238857)

Asiaticoside results in increased expression of protein:
- Ngf (PMID 28238857)

Interactions in context:
- asiaticoside inhibits the reaction [Rotenone results in decreased expression of BDNF mRNA] (PMID 28238857)
- asiaticoside inhibits the reaction [Rotenone results in decreased activity of CAT protein] (PMID 28238857)
- asiaticoside inhibits the reaction [Rotenone results in decreased expression of MAPK14 protein] (PMID 28238857)
- [asiaticoside co-treated with Rotenone] results in decreased expression of MTOR protein (PMID 28238857)
- asiaticoside inhibits the reaction [Rotenone results in decreased expression of NGF protein] (PMID 28238857)
- asiaticoside inhibits the reaction [Rotenone results in decreased expression of PDPK1 mRNA] (PMID 28238857)
- asiaticoside inhibits the reaction [Rotenone results in decreased expression of PDPK1 protein] (PMID 28238857)
- asiaticoside inhibits the reaction [Rotenone results in increased expression of PEBP1 mRNA] (PMID 28238857)
- asiaticoside inhibits the reaction [Rotenone results in decreased expression of PIK3R6 mRNA] (PMID 28238857)
- asiaticoside inhibits the reaction [Rotenone results in decreased expression of SLC18A2 mRNA] (PMID 28238857)
- [Rotenone co-treated with asiaticoside] results in decreased expression of STX1A mRNA (PMID 28238857)
- [asiaticoside co-treated with Rotenone] results in decreased expression of SYNJ1 mRNA (PMID 28238857)
- [asiaticoside co-treated with Rotenone] results in decreased expression of TH protein (PMID 28238857)

Effects on cell and tissue processes:
- asiaticoside inhibits the reaction [Rotenone results in decreased dopamine biosynthetic process], in Corpus Striatum (PMID 28238857)
- asiaticoside inhibits the reaction [Rotenone results in decreased equilibrioception] (PMID 28238857)
- asiaticoside inhibits the reaction [Rotenone results in decreased glutamate biosynthetic process], in Corpus Striatum (PMID 28238857)
- asiaticoside inhibits the reaction [Rotenone results in decreased glutathione biosynthetic process], in Corpus Striatum (PMID 28238857)
- asiaticoside inhibits the reaction [Rotenone results in decreased glutathione peroxidase activity], in Corpus Striatum (PMID 28238857)
- asiaticoside inhibits the reaction [Rotenone results in decreased learning] (PMID 28238857)
- asiaticoside inhibits the reaction [Rotenone results in increased lipid catabolic process], in Corpus Striatum (PMID 28238857)
- asiaticoside inhibits the reaction [Rotenone results in decreased memory] (PMID 28238857)
- asiaticoside results in increased negative regulation of cell population proliferation, in Neuroglia, Cell Line, Tumor (PMID 32668280)
- asiaticoside inhibits the reaction [Rotenone results in decreased psychomotor behavior] (PMID 28238857)
- asiaticoside inhibits the reaction [Rotenone results in decreased superoxide dismutase activity], in Corpus Striatum (PMID 28238857)
